Caption: The SARS-CoV-2 replication cycle. SARS-CoV-2 enters the host cell via an endosomal pathway or through fusion of the viral envelope with the host cell membrane. Briefly, viral entry is initiated by binding of the RBD of the spike (S) protein to the human host cell receptor (ACE2). After the RBD–receptor interaction, the S protein undergoes proteolytic cleavage, which can be catalyzed by several host proteases, such as TMPRSS2, furin, and cathepsin B/L. Following viral entry, SARS-CoV-2 releases its genomic RNA into the cytoplasm and utilizes both the host’s and its own enzymatic machinery to replicate its genetic material and assemble new viral particles. The viral RNA genome is first translated into viral replicase polyproteins (pp1a and pp1ab), which are then cleaved into 16 nsps. In the process of genome replication and transcription mediated by the replication–transcription complex (RTC), the negative-sense (− sense) genomic RNA is synthesized and used as a template to generate a positive-sense (+ sense) genomic RNA and subgenomic RNAs. Viral assembly is aided by the interaction between viral genomic RNA and structural proteins located in the endoplasmic reticulum (ER) and ER–Golgi intermediate compartment (ERGIC). Finally, these virions are released to the plasma membrane via deacidified lysosomes and secreted from the infected cell via exocytosis. This figure was created with Biorender.com.
Paper: Two Years into the COVID-19 Pandemic: Lessons Learned. Severino Jefferson Ribeiro da Silva, et al. ACS Infect Dis. 2022 Aug 8 ;8(9):1758-1814. PMC9380879, F3
Pathway figure: Two Years into the COVID-19 Pandemic: Lessons Learned
